Data on one enzyme class from the literature (BRENDA)
Substrates and products in Rattus norvegicus: UDP-glucose + glycoprotein D-mannose -> UMP + glycoprotein 6-(D-glucose-1-phospho)-D-mannose (the 35S-labeled phosphorothioate analogue of UDP-glucose is used by this enzyme with high efficiency) [Satir 1990, Srisomsap 1988]; UDP-glucose + glycoprotein D-mannose -> UMP + glycoprotein 6-(D-glucose-1-phospho)-D-mannose (acceptor protein is cytoplasmic and is glycosylated by the enzyme at a site accessible to cytoplasm, the acceptor of 62 kDa is not phosphoglucomutase but the active site serine of this enzyme can be phosphorylated by radio labeled sugar phosphate present as a trace contaminant) [Srisomsap 1988, Marchase 1990]; 5-azidouridine 5'-diphosphoglucose + glycoprotein D-mannose -> ? [Marchase 1990]; GlcPTase from Saccharomyces cerevisiae recognizes and reacts with GlcPTase acceptor from Rattus norvegicus. The reciprocal experiment also results in glucose phosphate transfer demonstrating that this glycosylation reaction has been conserved during the evolution. Phosphoglucomutase from rabbit muscle can also act as an acceptor [Marchase 1993]; UDP-glucose + glycoprotein D-mannose -> UMP + glycoprotein 6-(D-glucose-1-phospho)-D-mannose [Marchase 1993]
Metals and ions in Rattus norvegicus: Mn2+ [Marchase 1990]
Localisation in Rattus norvegicus: membrane [Satir 1990, Marchase 1993]; membrane (primarily present on the cytosolic side of the cells internal membranes) [Srisomsap 1988]
Source tissue in Rattus norvegicus: liver [Srisomsap 1988]
Natural substrates and products in Saccharomyces cerevisiae: UDP-glucose + phosphoglucomutase -> ? [Marchase 1993]; UDP-glucose + phosphoglucomutase -> ? (underglucosylated phosphoglucomutase increases GlcPTase activity in vitro, this underglucosylated state is maximized when galactose is used as carbon source or following a heat shock in Saccharomyces cerevisiae cultures) [Dey 1994]
Substrates and products in Saccharomyces cerevisiae: GlcPTase from Saccharomyces cerevisiae recognizes and reacts with GlcPTase acceptor from Rattus norvegicus. The reciprocal experiment also results in glucose phosphate transfer demonstrating that this glycosylation reaction has been conserved during the evolution. Phosphoglucomutase from rabbit muscle can also act as an acceptor [Marchase 1993]; UDP-glucose + glycoprotein D-mannose -> UMP + glycoprotein 6-(D-glucose-1-phospho)-D-mannose [Marchase 1993, Dey 1994]; UDP-glucose + phosphoglucomutase -> ? (specific for UDP-glucose, the site affected in the GlcPTase reaction is not the enzymatic active site of phosphoglucomutase, underglucosylated forms of phosphoglucomutase obtained in response to heat shock and growth in media containing carbon sources other than glucose increase transfer in vitro GlcPTase assays and appear to reflect regulation of the GlcPTase activity) [Marchase 1993, Dey 1994]
Metals and ions in Saccharomyces cerevisiae: Ca2+ (added in the activity assay at a final concentration of 5 mM) [Marchase 1993, Dey 1994]
Localisation in Saccharomyces cerevisiae: membrane (membrane-associated enzyme, faces the cytosol) [Marchase 1993]
pH optimum in Saccharomyces cerevisiae: 6 (assay at, 50 mM Bis-Tris buffer) [Dey 1994]
Stability in Saccharomyces cerevisiae: active fractions are frozen in a dry ice/methanol bath immediately after preparation and stored at -80°C [Marchase 1993, Dey 1994]
Natural substrates and products in Gallus gallus: may be a controlling enzyme for targeting of certain newly synthesized proteins to the cell surface [Koro 1982]
Substrates and products in Gallus gallus: UDP-glucose + glycoprotein D-mannose -> UMP + glycoprotein 6-(D-glucose-1-phospho)-D-mannose (specific for UDP-glucose, endoglycosidase H-sensitive oligosaccharides on acceptor glycoproteins, primary acceptor in the chicken retina are peptides having apparent subunit MWs of 66000 and 62000) [Koro 1982, Hiller 1987]; UDP-glucose + glycoprotein D-mannose -> UMP + glycoprotein 6-(D-glucose-1-phospho)-D-mannose (endogenous glycoprotein acceptor, the endogenous oligosaccharide acceptors for the GlcPTase are probably of high-mannose type, Glc-phosphotransferase may be involved in subcellular locallization of newly synthesized glycoproteins and its acceptors tagged by glucose 1-phosphate may comprise a particular group of glycoproteins destined for localization to the cell surface) [Koro 1982, Hiller 1987]
Metals and ions in Gallus gallus: Mn2+ (exogenous manganese is not required but its inclusion enhances activity, maximal activity at 5 mM) [Koro 1982]
Inhibitors (-) in Gallus gallus: cathepsin D and beta-N-acetylhexosaminidase have no significant effects on phosphoglucose incorporation [Hiller 1987]; uteroferrin (its inhibitory effect could be due to its phosphatase activity, and it is partially reduced by 0.001 mM molybdate) [Hiller 1987]
Source tissue in Gallus gallus: retina [Koro 1982, Hiller 1987]
pH optimum in Gallus gallus: 6.3 (10 mM sodium cacodylate buffer) [Koro 1982]
Natural substrates and products in Paramecium tetraurelia: UDP-glucose + parafusin -> ? (reversible phosphoglycosylation of parafusin could play an important role in signal transduction during secretion in Paramecium tetraurelia, a protein evidently associated with membrane fusion during exocytosis) [Satir 1990]
Substrates and products in Paramecium tetraurelia: UDP-glucose + glycoprotein D-mannose -> UMP + glycoprotein 6-(D-glucose-1-phospho)-D-mannose (the 35S-labeled phosphorothioate analogue of UDP-glucose is used by this enzyme with high efficiency) [Satir 1990]; UDP-glucose + parafusin -> ? (parafusin is the principal acceptor for GlcPTase in Paramecium tetraurelia and it is evidently associated with membrane fusion during exocytosis, its cytoplasmic glycosylation by GlcPTase has a regulatory role) [Satir 1990]
Localisation in Paramecium tetraurelia: membrane (membrane-associated enzyme, faces the cytosol) [Satir 1990]
Substrates and products in Homo sapiens: UDP-glucose + glycoprotein D-mannose -> UMP + glycoprotein 6-(D-glucose-1-phospho)-D-mannose (specific for UDP-glucose, endoglycosidase H-sensitive oligosaccharides on acceptor glycoproteins, primary acceptor in the chicken retina are peptides having apparent subunit MWs of 66000 and 62000) [Hiller 1987]
Inhibitors (-) in Homo sapiens: uteroferrin [Hiller 1987]
Source tissue in Homo sapiens: fibroblast (normal and I-cell) [Hiller 1987]

Enzyme: EC 2.7.8.19: UDP-glucose-glycoprotein glucose phosphotransferase.
Protein in Rattus norvegicus: studied in [Satir 1990, Srisomsap 1988, Marchase 1990, Marchase 1993]
Protein in Saccharomyces cerevisiae: strains NY13 and YDB135 [Marchase 1993, Dey 1994]
Protein in Gallus gallus: studied in [Koro 1982, Hiller 1987]
Protein in Paramecium tetraurelia: studied in [Satir 1990]
Protein in Homo sapiens: studied in [Hiller 1987]

References:
[Koro 1982] Koro, L.A.; Marchase, R.B. A UDP-glucose:glycoprotein glucose-1-phosphotransferase in embryonic chicken neural retina (1982), Cell, 31, 739-748.
[Satir 1990] Satir, B.H.; Srisomsap, C.; Reichman, M.; Marchase, R.B. Parafusin, an exocytic-sensitive phosphoprotein, is the primary acceptor for the glucosylphosphotransferase in Paramecium tetraurelia and rat liver (1990), J. Cell Biol., 111, 901-907.
[Srisomsap 1988] Srisomsap, C.; Richardson, K.L.; Jay, J.C.; Marchase, R.B. Localization of the glucose phosphotransferase to a cytoplasmically accessible site on intracellular membranes (1988), J. Biol. Chem., 263, 17792-17797.
[Hiller 1987] Hiller, A.M.; Koro, L.A.; Marchase, R.B. Glucose-1-phosphotransferase and N-acetylglucosamine-1-phosphotransferase have distinct acceptor specificities (1987), J. Biol. Chem., 262, 4377-4381.
[Marchase 1990] Marchase, R.B.; Richardson, K.L.; Srisomsap, C.; Drake, R.R.; Haley, B.E. Resolution of phosphoglucomutase and the 62-kDa acceptor for the glucosylphosphotransferase (1990), Arch. Biochem. Biophys., 280, 122-129.
[Marchase 1993] Marchase, R.B.; Bounelis, P.; Brumley, L.M.; Dey, N.; Browne, B.; Auger, D.; Fritz, T.A.; Kulesza, P.; Bedwell, D.M. Phosphoglucomutase in Saccharomyces cerevisiae is a cytoplasmic glycoprotein and the acceptor for a Glc-phosphotransferase (1993), J. Biol. Chem., 268, 8341-8349.
[Dey 1994] Dey, N.B.; Bounelis, P.; Fritz, T.A.; Bedwell, D.M.; Marchase, R.B. The glycosylation of phosphoglucomutase is modulated by carbon source and heat shock in Saccharomyces cerevisiae (1994), J. Biol. Chem., 269, 27143-27148.